dithiane
Drosophila melanogaster, Comparative Toxicogenomics Database, MeSH C438055

Interactions in context:
- dithiane inhibits the reaction [1-(4-ethynylphenyl)-4-propyl-2,6,7-trioxabicyclo(2.2.2)octane binds to RDL protein] (PMID 7885191)
